Pentahomomethionine (cpd17419) in ModelSEED biochemistry

formula C10H21NO2S, charge 0; SMILES CSCCCCCCC[C@H]([NH3+])C(=O)[O-]; InChIKey GYYOKOIBHIWNHE-VIFPVBQESA-N

Synonyms: (2S)-2-azaniumyl-9-(methylsulfanyl)nonanoate; L-pentahomomethionine

KEGG C17229; MetaCyc CPDQT-256; ChEBI 134635

Formed in:
- L-Amino acid + 9-Methylthio-2-nonanoic acid <=> 2-Oxo acid + Pentahomomethionine (rxn14290, EC 2.6.1.-)
- 9-Methylthio-2-nonanoic acid + Amino-Acids-20 <=> Pentahomomethionine + 2-Oxo-carboxylates (rxn27072, EC 2.6.1.-)
Consumed in:
- 2 NADPH + 2 O2 + 2 H+ + Pentahomomethionine => 3 H2O + 2 NADP + CO2 + 8-Methylthiooctanaldoxime (rxn14237, EC 1.14.13.-)
- NADPH + O2 + Pentahomomethionine => H2O + NADP + N-hydroxypentahomomethionine (rxn23305, EC 1.14.13.-)
- O2 + Pentahomomethionine + Reduced flavin <=> H2O + 2 H+ + Flavin + N-hydroxypentahomomethionine (rxn45121)
- 2 O2 + Pentahomomethionine + 2 Reduced flavin <=> 3 H2O + CO2 + 2 H+ + 2 Flavin + 8-Methylthiooctanaldoxime (rxn48259)
- O2 + Pentahomomethionine + reduced [NADPH--hemoprotein reductase] <=> H2O + 2 H+ + N-hydroxy-L-pentahomomethionine + oxidized [NADPH--hemoprotein reductase] (rxn49704)
- 2 O2 + Pentahomomethionine + 2 reduced [NADPH--hemoprotein reductase] <=> 3 H2O + CO2 + 2 H+ + 8-Methylthiooctanaldoxime + 2 oxidized [NADPH--hemoprotein reductase] (rxn50167)